MNXR162882: Triacylglycerol acylhydrolase (16:0/16:0/18:3(6Z,9Z,12Z))

Reaction: Triacylglycerol (16:0/16:0/18:3(6Z,9Z,12Z)) (MNXM1094175) + H2O (WATER) = 1,2-dihexadecanoyl-sn-glycerol (MNXM3132) + (6Z,9Z,12Z)-octadecatrienoate (MNXM3995)
Not balanced or not checked.
Compounds:
- Triacylglycerol (16:0/16:0/18:3(6Z,9Z,12Z)) (MNXM1094175; biggM:tag160160183n6)
- H2O (WATER; mnx:WATER), H2O, charge 0, SMILES [H]O[H]
- 1,2-dihexadecanoyl-sn-glycerol (MNXM3132; chebi:82929), C35H68O5, charge 0, SMILES CCCCCCCCCCCCCCCC(=O)OC[C@H](CO)OC(=O)CCCCCCCCCCCCCCC
- (6Z,9Z,12Z)-octadecatrienoate (MNXM3995; chebi:32391), C18H29O2, charge -1, SMILES CCCCC/C=C\C/C=C\C/C=C\CCCCC(=O)[O-]

The same reaction in each source database:
- BiGG TAGAH_PALM_PALM_GLNA_c (Triacylglycerol acylhydrolase (16:0/16:0/18:3(6Z,9Z,12Z))): 1,2-Diacyl-sn-glycerol (dihexadecanoyl, n-C16:0) + H+ + Gamma-linolenic acid = H2O H2O + Triacylglycerol (16:0/16:0/18:3(6Z,9Z,12Z))
